Organism: Acidiphilium cryptum (strain JF-5)

Sub-pathway: L-isoleucine from 2-oxobutanoate
Step 2 of 4: Ketol-acid reductoisomerase (NADP(+)), gene ilvC (Acry_2559), UniProt A5G1L8, EC 1.1.1.86
  (2R)-2,3-dihydroxy-3-methylbutanoate + NADP(+) = (2S)-2-acetolactate + NADPH + H(+) [RHEA:22068]
  (2R,3R)-2,3-dihydroxy-3-methylpentanoate + NADP(+) = (S)-2-ethyl-2-hydroxy-3-oxobutanoate + NADPH + H(+) [RHEA:13493]
  Cofactors: Mg(2+)
  Evidence for the pathway: by sequence model
Step 3 of 4: Dihydroxy-acid dehydratase, gene ilvD (Acry_1046), UniProt A5FXD0, EC 4.2.1.9
  (2R)-2,3-dihydroxy-3-methylbutanoate => 3-methyl-2-oxobutanoate + H2O [RHEA:24809]
  (2R,3R)-2,3-dihydroxy-3-methylpentanoate => (S)-3-methyl-2-oxopentanoate + H2O [RHEA:27694]
  Cofactors: [2Fe-2S] cluster, Mg(2+)
  Evidence for the pathway: by sequence model

Pathway: L-isoleucine biosynthesis (amino-acid biosynthesis) in Acidiphilium cryptum (strain JF-5).
